MNXR145896: 1-alkylglycerophosphocholine O-acetyltransferase

Reaction: acetyl-CoA (MNXM1104266) + a 1-alkyl-2-lyso-sn-glycero-3-phosphocholine (MNXM727574) = CoA (MNXM727276) + a 2-acetyl-1-alkyl-sn-glycero-3-phosphocholine (MNXM732193)
Not balanced or not checked.
Compounds:
- acetyl-CoA (MNXM1104266; chebi:57288), C23H34N7O17P3S, charge -4, SMILES CC(=O)SCCNC(=O)CCNC(=O)[C@H](O)C(C)(C)COP(=O)([O-])OP(=O)([O-])OC[C@H]1O[C@@H](N2C=NC3=C2N=CN=C3N)[C@H](O)[C@@H]1OP(=O)([O-])[O-]
- a 1-alkyl-2-lyso-sn-glycero-3-phosphocholine (MNXM727574; metacycM:1-Alkyl-sn-glycero-3-phosphocholines), C9H21NO6P*, charge 0, SMILES [*]COC[C@@H](O)COP(=O)([O-])OCC[N+](C)(C)C
- CoA (MNXM727276; chebi:57287), C21H32N7O16P3S, charge -4, SMILES CC(C)(COP(=O)([O-])OP(=O)([O-])OC[C@H]1O[C@@H](N2C=NC3=C2N=CN=C3N)[C@H](O)[C@@H]1OP(=O)([O-])[O-])[C@@H](O)C(=O)NCCC(=O)NCCS
- a 2-acetyl-1-alkyl-sn-glycero-3-phosphocholine (MNXM732193; metacycM:Alkyl-acetyl-glycero-phosphocholines), C11H23NO7P*, charge 0, SMILES [*]COC[C@H](COP(=O)([O-])OCC[N+](C)(C)C)OC(C)=O
EC numbers: 2.3.1.67 (1-alkylglycerophosphocholine O-acetyltransferase)

The same reaction in each source database:
- MetaCyc 2.3.1.67-RXN: acetyl-CoA + a 1-alkyl-2-lyso-sn-glycero-3-phosphocholine => coenzyme A + a 2-acetyl-1-alkyl-sn-glycero-3-phosphocholine
